One subsystem of Chang2011_MetabolicNetworkReconstruction_ChlamydomonasReinhardtii (BioModels MODEL1106200000), a genome-scale metabolic model of Chlamydomonas reinhardtii: 348 reactions and 49 genes (part 4 of 5).

193. acyl-CoA: diacylglycerol acyltransferase (18:1(9Z))
   1,2-Diacyl-sn-glycerol (1-(11Z)-octadecenoyl,2-(9Z)-octadecenoyl, 18:1(11Z)/18:1(9Z)) + (9Z)-octadecenoyl-coa -> Coenzyme A + Triacylglycerol (18:1(11Z)/18:1(9Z)/18:1(9Z))  (cytosol)
   Genes: CRv4_Au5.s1.g1886.t1 or CRv4_Au5.s12.g4218.t1 or CRv4_Au5.s3.g11242.t1

194. triacylglycerol acylhydrolase (18:1(11Z)/18:1(9Z)/18:1(9Z))
   H2O + Triacylglycerol (18:1(11Z)/18:1(9Z)/18:1(9Z)) -> 1,2-Diacyl-sn-glycerol (1-(11Z)-octadecenoyl,2-(9Z)-octadecenoyl, 18:1(11Z)/18:1(9Z)) + H+ + octadecenoate (18:1(9Z))  (cytosol)
   Genes: CRv4_Au5.s1.g1020.t1 or CRv4_Au5.s1.g2116.t1 or CRv4_Au5.s14.g5292.t1 or CRv4_Au5.s14.g5372.t1 or CRv4_Au5.s2.g9351.t1 or CRv4_Au5.s3.g11014.t1 or CRv4_Au5.s5.g12039.t1 or CRv4_Au5.s6.g12901.t1 or CRv4_Au5.s7.g13939.t1 or CRv4_Au5.s27.g10015.t1

195. acyl-CoA: diacylglycerol acyltransferase (18:3(5Z,9Z,12Z))
   1,2-Diacyl-sn-glycerol (1-(11Z)-octadecenoyl,2-(9Z)-octadecenoyl, 18:1(11Z)/18:1(9Z)) + pinolenyl-coa -> Coenzyme A + Triacylglycerol (18:1(11Z)/18:1(9Z)/18:3(5Z,9Z,12Z))  (cytosol)
   Genes: CRv4_Au5.s1.g1886.t1 or CRv4_Au5.s12.g4218.t1 or CRv4_Au5.s3.g11242.t1

196. triacylglycerol acylhydrolase (18:1(11Z)/18:1(9Z)/18:3(5Z,9Z,12Z))
   H2O + Triacylglycerol (18:1(11Z)/18:1(9Z)/18:3(5Z,9Z,12Z)) -> 1,2-Diacyl-sn-glycerol (1-(11Z)-octadecenoyl,2-(9Z)-octadecenoyl, 18:1(11Z)/18:1(9Z)) + H+ + pinolenic acid (18:3(5Z,9Z,12Z))  (cytosol)
   Genes: CRv4_Au5.s1.g1020.t1 or CRv4_Au5.s1.g2116.t1 or CRv4_Au5.s14.g5292.t1 or CRv4_Au5.s14.g5372.t1 or CRv4_Au5.s2.g9351.t1 or CRv4_Au5.s3.g11014.t1 or CRv4_Au5.s5.g12039.t1 or CRv4_Au5.s6.g12901.t1 or CRv4_Au5.s7.g13939.t1 or CRv4_Au5.s27.g10015.t1

197. acyl-CoA: diacylglycerol acyltransferase (18:4(5Z,9Z,12Z,15Z))
   1,2-Diacyl-sn-glycerol (1-(11Z)-octadecenoyl,2-(9Z)-octadecenoyl, 18:1(11Z)/18:1(9Z)) + coniferonyl-coa -> Coenzyme A + Triacylglycerol (18:1(11Z)/18:1(9Z)/18:4(5Z,9Z,12Z,15Z))  (cytosol)
   Genes: CRv4_Au5.s1.g1886.t1 or CRv4_Au5.s12.g4218.t1 or CRv4_Au5.s3.g11242.t1

198. triacylglycerol acylhydrolase (18:1(11Z)/18:1(9Z)/18:4(5Z,9Z,12Z,15Z))
   H2O + Triacylglycerol (18:1(11Z)/18:1(9Z)/18:4(5Z,9Z,12Z,15Z)) -> 1,2-Diacyl-sn-glycerol (1-(11Z)-octadecenoyl,2-(9Z)-octadecenoyl, 18:1(11Z)/18:1(9Z)) + coniferonic acid (18:4(5Z,9Z,12Z,15Z))  (cytosol)
   Genes: CRv4_Au5.s1.g1020.t1 or CRv4_Au5.s1.g2116.t1 or CRv4_Au5.s14.g5292.t1 or CRv4_Au5.s14.g5372.t1 or CRv4_Au5.s2.g9351.t1 or CRv4_Au5.s3.g11014.t1 or CRv4_Au5.s5.g12039.t1 or CRv4_Au5.s6.g12901.t1 or CRv4_Au5.s7.g13939.t1 or CRv4_Au5.s27.g10015.t1

199. betaine lipid synthase (3-amino-3-carboxypropyltransferase) (18:1(11Z)/18:1(9Z))
   1,2-Diacyl-sn-glycerol (1-(11Z)-octadecenoyl,2-(9Z)-octadecenoyl, 18:1(11Z)/18:1(9Z)) + S-Adenosyl-L-methionine -> 5-Methylthioadenosine + diacylglycerolhomoserine (18:1(11Z)/18:1(9Z)) + H+  (cytosol)
   Genes: CRv4_Au5.s7.g13919.t1

200. betaine lipid synthase (trimethylase) (18:1(11Z)/18:1(9Z))
   3 S-Adenosyl-L-methionine + diacylglycerolhomoserine (18:1(11Z)/18:1(9Z)) -> 3 S-Adenosyl-L-homocysteine + diacylglyceryl-N,N,N-trimethylhomoserine (18:1(11Z)/18:1(9Z)) + 3 H+  (cytosol)
   Genes: CRv4_Au5.s7.g13919.t1

201. oleate desaturase (18:1(11Z)/18:2(9Z,12Z)) (DGTS)
   diacylglyceryl-N,N,N-trimethylhomoserine (18:1(11Z)/18:1(9Z)) + 2 Nicotinamide adenine dinucleotide - reduced + O2 -> diacylglyceryl-N,N,N-trimethylhomoserine (18:1(11Z)/18:2(9Z,12Z)) + 2 H2O + 2 Nicotinamide adenine dinucleotide  (cytosol)
   Genes: CRv4_Au5.s13.g4859.t1 or CRv4_Au5.s13.g4871.t1 or CRv4_Au5.s17.g7267.t1

202. delta5 desaturase (18:1(11Z)/18:3(5Z,9Z,12Z)) (DGTS)
   diacylglyceryl-N,N,N-trimethylhomoserine (18:1(11Z)/18:2(9Z,12Z)) + 2 Nicotinamide adenine dinucleotide - reduced + O2 -> diacylglyceryl-N,N,N-trimethylhomoserine (18:1(11Z)/18:3(5Z,9Z,12Z)) + 2 H2O + 2 Nicotinamide adenine dinucleotide  (cytosol)
   Genes: CRv4_Au5.s10.g712.t1 or CRv4_Au5.s13.g4871.t1 or CRv4_Au5.s17.g7267.t1

203. linoleate desaturase (18:1(11Z)/18:4(5Z,9Z,12Z,15Z)) (DGTS)
   diacylglyceryl-N,N,N-trimethylhomoserine (18:1(11Z)/18:3(5Z,9Z,12Z)) + 2 Nicotinamide adenine dinucleotide - reduced + O2 -> diacylglyceryl-N,N,N-trimethylhomoserine (18:1(11Z)/18:4(5Z,9Z,12Z,15Z)) + 2 H2O + 2 Nicotinamide adenine dinucleotide  (cytosol)
   Genes: CRv4_Au5.s1.g1717.t1 or CRv4_Au5.s1.g1718.t1 or CRv4_Au5.s1.g1719.t1 or CRv4_Au5.s13.g4871.t1 or CRv4_Au5.s17.g7267.t1

204. 1,2-diacyl-sn-glycerol acylhydrolase (18:1(11Z)/18:1(9Z))
   1,2-Diacyl-sn-glycerol (1-(11Z)-octadecenoyl,2-(9Z)-octadecenoyl, 18:1(11Z)/18:1(9Z)) + H2O -> H+ + 1-monoacylglycerol (18:1(11Z)) + octadecenoate (18:1(9Z))  (cytosol)
   Genes: CRv4_Au5.s1.g1020.t1 or CRv4_Au5.s1.g2116.t1 or CRv4_Au5.s14.g5292.t1 or CRv4_Au5.s14.g5372.t1 or CRv4_Au5.s2.g9351.t1 or CRv4_Au5.s3.g11014.t1 or CRv4_Au5.s5.g12039.t1 or CRv4_Au5.s6.g12901.t1 or CRv4_Au5.s7.g13939.t1 or CRv4_Au5.s27.g10015.t1

205. diacylglycerol kinase (18:1(11Z)/18:1(9Z))
   1,2-Diacyl-sn-glycerol (1-(11Z)-octadecenoyl,2-(9Z)-octadecenoyl, 18:1(11Z)/18:1(9Z)) + ATP -> ADP + H+ + 1-(11Z)-octadecenoyl,2-(9Z)-octadecenoyl-sn-glycerol 3-phosphate  (cytosol)
   Genes: CRv4_Au5.s7.g13684.t1

206. phospholipid: diacylglycerol acyltransferase (18:1(9Z))
   1,2-Diacyl-sn-glycerol (1-hexadecanoyl,2-(11Z)-octadecenoyl, 16:0/18:1(11Z)) + 1-(11Z)-octadecenoyl,2-(9Z)-octadecenoyl-sn-glycerol 3-phosphate -> 1-octadec-11-enoyl-sn-glycerol 3-phosphate + Triacylglycerol (16:0/18:1(11Z)/18:1(9Z))  (cytosol)
   Genes: CRv4_Au5.s2.g8928.t1

207. phospholipid: diacylglycerol acyltransferase (18:1(9Z))
   1,2-Diacyl-sn-glycerol (1-hexadecanoyl,2-(9Z)-octadecenoyl, 16:0/18:1(9Z)) + 1-(11Z)-octadecenoyl,2-(9Z)-octadecenoyl-sn-glycerol 3-phosphate -> 1-octadec-11-enoyl-sn-glycerol 3-phosphate + Triacylglycerol (16:0/18:1(9Z)/18:1(9Z))  (cytosol)
   Genes: CRv4_Au5.s2.g8928.t1

208. phospholipid: diacylglycerol acyltransferase (18:1(9Z))
   1,2-Diacyl-sn-glycerol (1-octadecanoyl,2-(9Z)-octadecenoyl, 18:0/18:1(9Z)) + 1-(11Z)-octadecenoyl,2-(9Z)-octadecenoyl-sn-glycerol 3-phosphate -> 1-octadec-11-enoyl-sn-glycerol 3-phosphate + Triacylglycerol (18:0/18:1(9Z)/18:1(9Z))  (cytosol)
   Genes: CRv4_Au5.s2.g8928.t1

209. phospholipid: diacylglycerol acyltransferase (18:1(9Z))
   1,2-Diacyl-sn-glycerol (1,2-di-(11Z)-octadecenoyl, 18:1(11Z)/18:1(11Z)) + 1-(11Z)-octadecenoyl,2-(9Z)-octadecenoyl-sn-glycerol 3-phosphate -> 1-octadec-11-enoyl-sn-glycerol 3-phosphate + Triacylglycerol (18:1(11Z)/18:1(11Z)/18:1(9Z))  (cytosol)
   Genes: CRv4_Au5.s2.g8928.t1

210. phospholipid: diacylglycerol acyltransferase (18:1(9Z))
   1,2-Diacyl-sn-glycerol (1-(11Z)-octadecenoyl,2-(9Z)-octadecenoyl, 18:1(11Z)/18:1(9Z)) + 1-(11Z)-octadecenoyl,2-(9Z)-octadecenoyl-sn-glycerol 3-phosphate -> 1-octadec-11-enoyl-sn-glycerol 3-phosphate + Triacylglycerol (18:1(11Z)/18:1(9Z)/18:1(9Z))  (cytosol)
   Genes: CRv4_Au5.s2.g8928.t1

211. phospholipid: diacylglycerol acyltransferase (18:1(9Z))
   1,2-Diacyl-sn-glycerol (1-(9Z)-octadecenoyl,2-(11Z)-octadecenoyl, 18:1(9Z)/18:1(11Z)) + 1-(11Z)-octadecenoyl,2-(9Z)-octadecenoyl-sn-glycerol 3-phosphate -> 1-octadec-11-enoyl-sn-glycerol 3-phosphate + Triacylglycerol (18:1(9Z)/18:1(11Z)/18:1(9Z))  (cytosol)
   Genes: CRv4_Au5.s2.g8928.t1

212. triacylglycerol acylhydrolase (18:1(9Z)/18:1(11Z)/18:1(9Z))
   H2O + Triacylglycerol (18:1(9Z)/18:1(11Z)/18:1(9Z)) -> 1,2-Diacyl-sn-glycerol (1-(9Z)-octadecenoyl,2-(11Z)-octadecenoyl, 18:1(9Z)/18:1(11Z)) + H+ + octadecenoate (18:1(9Z))  (cytosol)
   Genes: CRv4_Au5.s1.g1020.t1 or CRv4_Au5.s1.g2116.t1 or CRv4_Au5.s14.g5292.t1 or CRv4_Au5.s14.g5372.t1 or CRv4_Au5.s2.g9351.t1 or CRv4_Au5.s3.g11014.t1 or CRv4_Au5.s5.g12039.t1 or CRv4_Au5.s6.g12901.t1 or CRv4_Au5.s7.g13939.t1 or CRv4_Au5.s27.g10015.t1

213. acyl-CoA: diacylglycerol acyltransferase (16:0)
   1,2-Diacyl-sn-glycerol (1-(9Z)-octadecenoyl,2-(11Z)-octadecenoyl, 18:1(9Z)/18:1(11Z)) + Palmitoyl-CoA (n-C16:0CoA) -> Coenzyme A + Triacylglycerol (18:1(9Z)/18:1(11Z)/16:0)  (cytosol)
   Genes: CRv4_Au5.s1.g1886.t1 or CRv4_Au5.s12.g4218.t1 or CRv4_Au5.s3.g11242.t1

214. triacylglycerol acylhydrolase (18:1(9Z)/18:1(11Z)/16:0)
   H2O + Triacylglycerol (18:1(9Z)/18:1(11Z)/16:0) -> 1,2-Diacyl-sn-glycerol (1-(9Z)-octadecenoyl,2-(11Z)-octadecenoyl, 18:1(9Z)/18:1(11Z)) + H+ + Hexadecanoate (n-C16:0)  (cytosol)
   Genes: CRv4_Au5.s1.g1020.t1 or CRv4_Au5.s1.g2116.t1 or CRv4_Au5.s14.g5292.t1 or CRv4_Au5.s14.g5372.t1 or CRv4_Au5.s2.g9351.t1 or CRv4_Au5.s3.g11014.t1 or CRv4_Au5.s5.g12039.t1 or CRv4_Au5.s6.g12901.t1 or CRv4_Au5.s7.g13939.t1 or CRv4_Au5.s27.g10015.t1

215. acyl-CoA: diacylglycerol acyltransferase (18:0)
   1,2-Diacyl-sn-glycerol (1-(9Z)-octadecenoyl,2-(11Z)-octadecenoyl, 18:1(9Z)/18:1(11Z)) + octadecanoyl-coa -> Coenzyme A + Triacylglycerol (18:1(9Z)/18:1(11Z)/18:0)  (cytosol)
   Genes: CRv4_Au5.s1.g1886.t1 or CRv4_Au5.s12.g4218.t1 or CRv4_Au5.s3.g11242.t1

216. triacylglycerol acylhydrolase (18:1(9Z)/18:1(11Z)/18:0)
   H2O + Triacylglycerol (18:1(9Z)/18:1(11Z)/18:0) -> 1,2-Diacyl-sn-glycerol (1-(9Z)-octadecenoyl,2-(11Z)-octadecenoyl, 18:1(9Z)/18:1(11Z)) + H+ + octadecanoate (n-C18:0)  (cytosol)
   Genes: CRv4_Au5.s1.g1020.t1 or CRv4_Au5.s1.g2116.t1 or CRv4_Au5.s14.g5292.t1 or CRv4_Au5.s14.g5372.t1 or CRv4_Au5.s2.g9351.t1 or CRv4_Au5.s3.g11014.t1 or CRv4_Au5.s5.g12039.t1 or CRv4_Au5.s6.g12901.t1 or CRv4_Au5.s7.g13939.t1 or CRv4_Au5.s27.g10015.t1

217. acyl-CoA: diacylglycerol acyltransferase (18:1(11Z))
   1,2-Diacyl-sn-glycerol (1-(9Z)-octadecenoyl,2-(11Z)-octadecenoyl, 18:1(9Z)/18:1(11Z)) + (11Z)-octadecenoyl-coa -> Coenzyme A + Triacylglycerol (18:1(9Z)/18:1(11Z)/18:1(11Z))  (cytosol)
   Genes: CRv4_Au5.s1.g1886.t1 or CRv4_Au5.s12.g4218.t1 or CRv4_Au5.s3.g11242.t1

218. triacylglycerol acylhydrolase (18:1(9Z)/18:1(11Z)/18:1(11Z))
   H2O + Triacylglycerol (18:1(9Z)/18:1(11Z)/18:1(11Z)) -> 1,2-Diacyl-sn-glycerol (1-(9Z)-octadecenoyl,2-(11Z)-octadecenoyl, 18:1(9Z)/18:1(11Z)) + H+ + octadecenoate (18:1(11Z))  (cytosol)
   Genes: CRv4_Au5.s1.g1020.t1 or CRv4_Au5.s1.g2116.t1 or CRv4_Au5.s14.g5292.t1 or CRv4_Au5.s14.g5372.t1 or CRv4_Au5.s2.g9351.t1 or CRv4_Au5.s3.g11014.t1 or CRv4_Au5.s5.g12039.t1 or CRv4_Au5.s6.g12901.t1 or CRv4_Au5.s7.g13939.t1 or CRv4_Au5.s27.g10015.t1

219. acyl-CoA: diacylglycerol acyltransferase (18:1(9Z))
   1,2-Diacyl-sn-glycerol (1-(9Z)-octadecenoyl,2-(11Z)-octadecenoyl, 18:1(9Z)/18:1(11Z)) + (9Z)-octadecenoyl-coa -> Coenzyme A + Triacylglycerol (18:1(9Z)/18:1(11Z)/18:1(9Z))  (cytosol)
   Genes: CRv4_Au5.s1.g1886.t1 or CRv4_Au5.s12.g4218.t1 or CRv4_Au5.s3.g11242.t1

220. acyl-CoA: diacylglycerol acyltransferase (18:3(5Z,9Z,12Z))
   1,2-Diacyl-sn-glycerol (1-(9Z)-octadecenoyl,2-(11Z)-octadecenoyl, 18:1(9Z)/18:1(11Z)) + pinolenyl-coa -> Coenzyme A + Triacylglycerol (18:1(9Z)/18:1(11Z)/18:3(5Z,9Z,12Z))  (cytosol)
   Genes: CRv4_Au5.s1.g1886.t1 or CRv4_Au5.s12.g4218.t1 or CRv4_Au5.s3.g11242.t1

221. triacylglycerol acylhydrolase (18:1(9Z)/18:1(11Z)/18:3(5Z,9Z,12Z))
   H2O + Triacylglycerol (18:1(9Z)/18:1(11Z)/18:3(5Z,9Z,12Z)) -> 1,2-Diacyl-sn-glycerol (1-(9Z)-octadecenoyl,2-(11Z)-octadecenoyl, 18:1(9Z)/18:1(11Z)) + H+ + pinolenic acid (18:3(5Z,9Z,12Z))  (cytosol)
   Genes: CRv4_Au5.s1.g1020.t1 or CRv4_Au5.s1.g2116.t1 or CRv4_Au5.s14.g5292.t1 or CRv4_Au5.s14.g5372.t1 or CRv4_Au5.s2.g9351.t1 or CRv4_Au5.s3.g11014.t1 or CRv4_Au5.s5.g12039.t1 or CRv4_Au5.s6.g12901.t1 or CRv4_Au5.s7.g13939.t1 or CRv4_Au5.s27.g10015.t1

222. acyl-CoA: diacylglycerol acyltransferase (18:4(5Z,9Z,12Z,15Z))
   1,2-Diacyl-sn-glycerol (1-(9Z)-octadecenoyl,2-(11Z)-octadecenoyl, 18:1(9Z)/18:1(11Z)) + coniferonyl-coa -> Coenzyme A + Triacylglycerol (18:1(9Z)/18:1(11Z)/18:4(5Z,9Z,12Z,15Z))  (cytosol)
   Genes: CRv4_Au5.s1.g1886.t1 or CRv4_Au5.s12.g4218.t1 or CRv4_Au5.s3.g11242.t1

223. triacylglycerol acylhydrolase (18:1(9Z)/18:1(11Z)/18:4(5Z,9Z,12Z,15Z))
   H2O + Triacylglycerol (18:1(9Z)/18:1(11Z)/18:4(5Z,9Z,12Z,15Z)) -> 1,2-Diacyl-sn-glycerol (1-(9Z)-octadecenoyl,2-(11Z)-octadecenoyl, 18:1(9Z)/18:1(11Z)) + coniferonic acid (18:4(5Z,9Z,12Z,15Z))  (cytosol)
   Genes: CRv4_Au5.s1.g1020.t1 or CRv4_Au5.s1.g2116.t1 or CRv4_Au5.s14.g5292.t1 or CRv4_Au5.s14.g5372.t1 or CRv4_Au5.s2.g9351.t1 or CRv4_Au5.s3.g11014.t1 or CRv4_Au5.s5.g12039.t1 or CRv4_Au5.s6.g12901.t1 or CRv4_Au5.s7.g13939.t1 or CRv4_Au5.s27.g10015.t1

224. betaine lipid synthase (3-amino-3-carboxypropyltransferase) (18:1(9Z)/18:1(11Z))
   1,2-Diacyl-sn-glycerol (1-(9Z)-octadecenoyl,2-(11Z)-octadecenoyl, 18:1(9Z)/18:1(11Z)) + S-Adenosyl-L-methionine -> 5-Methylthioadenosine + diacylglycerolhomoserine (18:1(9Z)/18:1(11Z)) + H+  (cytosol)
   Genes: CRv4_Au5.s7.g13919.t1

225. betaine lipid synthase (trimethylase) (18:1(9Z)/18:1(11Z))
   3 S-Adenosyl-L-methionine + diacylglycerolhomoserine (18:1(9Z)/18:1(11Z)) -> 3 S-Adenosyl-L-homocysteine + diacylglyceryl-N,N,N-trimethylhomoserine (18:1(9Z)/18:1(11Z)) + 3 H+  (cytosol)
   Genes: CRv4_Au5.s7.g13919.t1

226. oleate desaturase (18:2(9Z,12Z)/18:1(11Z))
   diacylglyceryl-N,N,N-trimethylhomoserine (18:1(9Z)/18:1(11Z)) + 2 Nicotinamide adenine dinucleotide - reduced + O2 -> diacylglyceryl-N,N,N-trimethylhomoserine (18:2(9Z,12Z)/18:1(11Z)) + 2 H2O + 2 Nicotinamide adenine dinucleotide  (cytosol)
   Genes: CRv4_Au5.s13.g4859.t1 or CRv4_Au5.s13.g4871.t1 or CRv4_Au5.s17.g7267.t1

227. linoleate desaturase (18:3(9Z,12Z,15Z)/18:1(11Z))
   diacylglyceryl-N,N,N-trimethylhomoserine (18:2(9Z,12Z)/18:1(11Z)) + 2 Nicotinamide adenine dinucleotide - reduced + O2 -> diacylglyceryl-N,N,N-trimethylhomoserine (18:3(9Z,12Z,15Z)/18:1(11Z)) + 2 H2O + 2 Nicotinamide adenine dinucleotide  (cytosol)
   Genes: CRv4_Au5.s1.g1717.t1 or CRv4_Au5.s1.g1718.t1 or CRv4_Au5.s1.g1719.t1 or CRv4_Au5.s13.g4871.t1 or CRv4_Au5.s17.g7267.t1

228. 1,2-diacyl-sn-glycerol acylhydrolase (18:1(9Z)/18:1(11Z))
   1,2-Diacyl-sn-glycerol (1-(9Z)-octadecenoyl,2-(11Z)-octadecenoyl, 18:1(9Z)/18:1(11Z)) + H2O -> H+ + 1-monoacylglycerol (18:1(9Z)) + octadecenoate (18:1(11Z))  (cytosol)
   Genes: CRv4_Au5.s1.g1020.t1 or CRv4_Au5.s1.g2116.t1 or CRv4_Au5.s14.g5292.t1 or CRv4_Au5.s14.g5372.t1 or CRv4_Au5.s2.g9351.t1 or CRv4_Au5.s3.g11014.t1 or CRv4_Au5.s5.g12039.t1 or CRv4_Au5.s6.g12901.t1 or CRv4_Au5.s7.g13939.t1 or CRv4_Au5.s27.g10015.t1

229. 1-acylglycerol acylhydrolase (18:1(9Z))
   H2O + 1-monoacylglycerol (18:1(9Z)) -> Glycerol + H+ + octadecenoate (18:1(9Z))  (cytosol)
   Genes: CRv4_Au5.s1.g1537.t1 or CRv4_Au5.s1.g1743.t1

230. diacylglycerol kinase (18:1(9Z)/18:1(11Z))
   1,2-Diacyl-sn-glycerol (1-(9Z)-octadecenoyl,2-(11Z)-octadecenoyl, 18:1(9Z)/18:1(11Z)) + ATP -> ADP + H+ + 1-(9Z)-octadecenoyl,2-(11Z)-octadecenoyl-sn-glycerol 3-phosphate  (cytosol)
   Genes: CRv4_Au5.s7.g13684.t1

231. phosphatidate phosphatase (18:1(9Z)/18:1(11Z))
   H2O + 1-(9Z)-octadecenoyl,2-(11Z)-octadecenoyl-sn-glycerol 3-phosphate -> 1,2-Diacyl-sn-glycerol (1-(9Z)-octadecenoyl,2-(11Z)-octadecenoyl, 18:1(9Z)/18:1(11Z)) + Phosphate  (cytosol)

232. phospholipid: diacylglycerol acyltransferase (16:0)
   1,2-Diacyl-sn-glycerol (1-(9Z)-octadecenoyl,2-(11Z)-octadecenoyl, 18:1(9Z)/18:1(11Z)) + 1-(11Z)-octadecenoyl,2-hexadecanoyl-sn-glycerol 3-phosphate -> 1-octadec-11-enoyl-sn-glycerol 3-phosphate + Triacylglycerol (18:1(9Z)/18:1(11Z)/16:0)  (cytosol)
   Genes: CRv4_Au5.s2.g8928.t1

233. phospholipid: diacylglycerol acyltransferase (16:0)
   1,2-Diacyl-sn-glycerol (1-(9Z)-octadecenoyl,2-(11Z)-octadecenoyl, 18:1(9Z)/18:1(11Z)) + 1-(9Z)-octadecenoyl,2-hexadecanoyl-sn-glycerol 3-phosphate -> 1-octadec-9-enoyl-sn-glycerol 3-phosphate + Triacylglycerol (18:1(9Z)/18:1(11Z)/16:0)  (cytosol)
   Genes: CRv4_Au5.s2.g8928.t1

234. 1-octadec-9-enoyl-sn-glycerol 3-phosphateO-acyltransferase (n-C16:0) (CoA substrate)
   1-octadec-9-enoyl-sn-glycerol 3-phosphate + Palmitoyl-CoA (n-C16:0CoA) -> Coenzyme A + 1-(9Z)-octadecenoyl,2-hexadecanoyl-sn-glycerol 3-phosphate  (cytosol)
   Genes: CRv4_Au5.s2.g9504.t1

235. phospholipid: diacylglycerol acyltransferase (16:0)
   1,2-Diacyl-sn-glycerol (1-hexadecanoyl,2-(11Z)-octadecenoyl, 16:0/18:1(11Z)) + 1-(9Z)-octadecenoyl,2-hexadecanoyl-sn-glycerol 3-phosphate -> 1-octadec-9-enoyl-sn-glycerol 3-phosphate + Triacylglycerol (16:0/18:1(11Z)/16:0)  (cytosol)
   Genes: CRv4_Au5.s2.g8928.t1

236. 1-octadec-9-enoyl-sn-glycerol 3-phosphateO-acyltransferase ((11Z)-C18:1) (CoA substrate)
   1-octadec-9-enoyl-sn-glycerol 3-phosphate + (11Z)-octadecenoyl-coa -> Coenzyme A + 1-(9Z)-octadecenoyl,2-(11Z)-octadecenoyl-sn-glycerol 3-phosphate  (cytosol)
   Genes: CRv4_Au5.s2.g9504.t1

237. phospholipid: diacylglycerol acyltransferase (18:1(11Z))
   1,2-Diacyl-sn-glycerol (1-hexadecanoyl,2-(11Z)-octadecenoyl, 16:0/18:1(11Z)) + 1-(9Z)-octadecenoyl,2-(11Z)-octadecenoyl-sn-glycerol 3-phosphate -> 1-octadec-9-enoyl-sn-glycerol 3-phosphate + Triacylglycerol (16:0/18:1(11Z)/18:1(11Z))  (cytosol)
   Genes: CRv4_Au5.s2.g8928.t1

238. 1-octadec-9-enoyl-sn-glycerol 3-phosphateO-acyltransferase ((9Z)-C18:1) (CoA substrate)
   1-octadec-9-enoyl-sn-glycerol 3-phosphate + (9Z)-octadecenoyl-coa -> Coenzyme A + 1,2-di-(9Z)-octadecenoyl-sn-glycerol 3-phosphate  (cytosol)
   Genes: CRv4_Au5.s2.g9504.t1

239. phosphatidate phosphatase (18:1(9Z)/18:1(9Z))
   H2O + 1,2-di-(9Z)-octadecenoyl-sn-glycerol 3-phosphate -> 1,2-Diacyl-sn-glycerol (1,2-di-(9Z)-octadecenoyl, 18:1(9Z)/18:1(9Z)) + Phosphate  (cytosol)

240. acyl-CoA: diacylglycerol acyltransferase (16:0)
   1,2-Diacyl-sn-glycerol (1,2-di-(9Z)-octadecenoyl, 18:1(9Z)/18:1(9Z)) + Palmitoyl-CoA (n-C16:0CoA) -> Coenzyme A + Triacylglycerol (18:1(9Z)/18:1(9Z)/16:0)  (cytosol)
   Genes: CRv4_Au5.s1.g1886.t1 or CRv4_Au5.s12.g4218.t1 or CRv4_Au5.s3.g11242.t1

241. triacylglycerol acylhydrolase (18:1(9Z)/18:1(9Z)/16:0)
   H2O + Triacylglycerol (18:1(9Z)/18:1(9Z)/16:0) -> 1,2-Diacyl-sn-glycerol (1,2-di-(9Z)-octadecenoyl, 18:1(9Z)/18:1(9Z)) + H+ + Hexadecanoate (n-C16:0)  (cytosol)
   Genes: CRv4_Au5.s1.g1020.t1 or CRv4_Au5.s1.g2116.t1 or CRv4_Au5.s14.g5292.t1 or CRv4_Au5.s14.g5372.t1 or CRv4_Au5.s2.g9351.t1 or CRv4_Au5.s3.g11014.t1 or CRv4_Au5.s5.g12039.t1 or CRv4_Au5.s6.g12901.t1 or CRv4_Au5.s7.g13939.t1 or CRv4_Au5.s27.g10015.t1

242. acyl-CoA: diacylglycerol acyltransferase (18:0)
   1,2-Diacyl-sn-glycerol (1,2-di-(9Z)-octadecenoyl, 18:1(9Z)/18:1(9Z)) + octadecanoyl-coa -> Coenzyme A + Triacylglycerol (18:1(9Z)/18:1(9Z)/18:0)  (cytosol)
   Genes: CRv4_Au5.s1.g1886.t1 or CRv4_Au5.s12.g4218.t1 or CRv4_Au5.s3.g11242.t1

243. triacylglycerol acylhydrolase (18:1(9Z)/18:1(9Z)/18:0)
   H2O + Triacylglycerol (18:1(9Z)/18:1(9Z)/18:0) -> 1,2-Diacyl-sn-glycerol (1,2-di-(9Z)-octadecenoyl, 18:1(9Z)/18:1(9Z)) + H+ + octadecanoate (n-C18:0)  (cytosol)
   Genes: CRv4_Au5.s1.g1020.t1 or CRv4_Au5.s1.g2116.t1 or CRv4_Au5.s14.g5292.t1 or CRv4_Au5.s14.g5372.t1 or CRv4_Au5.s2.g9351.t1 or CRv4_Au5.s3.g11014.t1 or CRv4_Au5.s5.g12039.t1 or CRv4_Au5.s6.g12901.t1 or CRv4_Au5.s7.g13939.t1 or CRv4_Au5.s27.g10015.t1

244. acyl-CoA: diacylglycerol acyltransferase (18:1(11Z))
   1,2-Diacyl-sn-glycerol (1,2-di-(9Z)-octadecenoyl, 18:1(9Z)/18:1(9Z)) + (11Z)-octadecenoyl-coa -> Coenzyme A + Triacylglycerol (18:1(9Z)/18:1(9Z)/18:1(11Z))  (cytosol)
   Genes: CRv4_Au5.s1.g1886.t1 or CRv4_Au5.s12.g4218.t1 or CRv4_Au5.s3.g11242.t1

245. triacylglycerol acylhydrolase (18:1(9Z)/18:1(9Z)/18:1(11Z))
   H2O + Triacylglycerol (18:1(9Z)/18:1(9Z)/18:1(11Z)) -> 1,2-Diacyl-sn-glycerol (1,2-di-(9Z)-octadecenoyl, 18:1(9Z)/18:1(9Z)) + H+ + octadecenoate (18:1(11Z))  (cytosol)
   Genes: CRv4_Au5.s1.g1020.t1 or CRv4_Au5.s1.g2116.t1 or CRv4_Au5.s14.g5292.t1 or CRv4_Au5.s14.g5372.t1 or CRv4_Au5.s2.g9351.t1 or CRv4_Au5.s3.g11014.t1 or CRv4_Au5.s5.g12039.t1 or CRv4_Au5.s6.g12901.t1 or CRv4_Au5.s7.g13939.t1 or CRv4_Au5.s27.g10015.t1

246. acyl-CoA: diacylglycerol acyltransferase (18:1(9Z))
   1,2-Diacyl-sn-glycerol (1,2-di-(9Z)-octadecenoyl, 18:1(9Z)/18:1(9Z)) + (9Z)-octadecenoyl-coa -> Coenzyme A + Triacylglycerol (18:1(9Z)/18:1(9Z)/18:1(9Z))  (cytosol)
   Genes: CRv4_Au5.s1.g1886.t1 or CRv4_Au5.s12.g4218.t1 or CRv4_Au5.s3.g11242.t1

247. triacylglycerol acylhydrolase (18:1(9Z)/18:1(9Z)/18:1(9Z))
   H2O + Triacylglycerol (18:1(9Z)/18:1(9Z)/18:1(9Z)) -> 1,2-Diacyl-sn-glycerol (1,2-di-(9Z)-octadecenoyl, 18:1(9Z)/18:1(9Z)) + H+ + octadecenoate (18:1(9Z))  (cytosol)
   Genes: CRv4_Au5.s1.g1020.t1 or CRv4_Au5.s1.g2116.t1 or CRv4_Au5.s14.g5292.t1 or CRv4_Au5.s14.g5372.t1 or CRv4_Au5.s2.g9351.t1 or CRv4_Au5.s3.g11014.t1 or CRv4_Au5.s5.g12039.t1 or CRv4_Au5.s6.g12901.t1 or CRv4_Au5.s7.g13939.t1 or CRv4_Au5.s27.g10015.t1

248. acyl-CoA: diacylglycerol acyltransferase (18:3(5Z,9Z,12Z))
   1,2-Diacyl-sn-glycerol (1,2-di-(9Z)-octadecenoyl, 18:1(9Z)/18:1(9Z)) + pinolenyl-coa -> Coenzyme A + Triacylglycerol (18:1(9Z)/18:1(9Z)/18:3(5Z,9Z,12Z))  (cytosol)
   Genes: CRv4_Au5.s1.g1886.t1 or CRv4_Au5.s12.g4218.t1 or CRv4_Au5.s3.g11242.t1

249. triacylglycerol acylhydrolase (18:1(9Z)/18:1(9Z)/18:3(5Z,9Z,12Z))
   H2O + Triacylglycerol (18:1(9Z)/18:1(9Z)/18:3(5Z,9Z,12Z)) -> 1,2-Diacyl-sn-glycerol (1,2-di-(9Z)-octadecenoyl, 18:1(9Z)/18:1(9Z)) + H+ + pinolenic acid (18:3(5Z,9Z,12Z))  (cytosol)
   Genes: CRv4_Au5.s1.g1020.t1 or CRv4_Au5.s1.g2116.t1 or CRv4_Au5.s14.g5292.t1 or CRv4_Au5.s14.g5372.t1 or CRv4_Au5.s2.g9351.t1 or CRv4_Au5.s3.g11014.t1 or CRv4_Au5.s5.g12039.t1 or CRv4_Au5.s6.g12901.t1 or CRv4_Au5.s7.g13939.t1 or CRv4_Au5.s27.g10015.t1

250. acyl-CoA: diacylglycerol acyltransferase (18:4(5Z,9Z,12Z,15Z))
   1,2-Diacyl-sn-glycerol (1,2-di-(9Z)-octadecenoyl, 18:1(9Z)/18:1(9Z)) + coniferonyl-coa -> Coenzyme A + Triacylglycerol (18:1(9Z)/18:1(9Z)/18:4(5Z,9Z,12Z,15Z))  (cytosol)
   Genes: CRv4_Au5.s1.g1886.t1 or CRv4_Au5.s12.g4218.t1 or CRv4_Au5.s3.g11242.t1

251. triacylglycerol acylhydrolase (18:1(9Z)/18:1(9Z)/18:4(5Z,9Z,12Z,15Z))
   H2O + Triacylglycerol (18:1(9Z)/18:1(9Z)/18:4(5Z,9Z,12Z,15Z)) -> 1,2-Diacyl-sn-glycerol (1,2-di-(9Z)-octadecenoyl, 18:1(9Z)/18:1(9Z)) + coniferonic acid (18:4(5Z,9Z,12Z,15Z))  (cytosol)
   Genes: CRv4_Au5.s1.g1020.t1 or CRv4_Au5.s1.g2116.t1 or CRv4_Au5.s14.g5292.t1 or CRv4_Au5.s14.g5372.t1 or CRv4_Au5.s2.g9351.t1 or CRv4_Au5.s3.g11014.t1 or CRv4_Au5.s5.g12039.t1 or CRv4_Au5.s6.g12901.t1 or CRv4_Au5.s7.g13939.t1 or CRv4_Au5.s27.g10015.t1

252. betaine lipid synthase (3-amino-3-carboxypropyltransferase) (18:1(9Z)/18:1(9Z))
   1,2-Diacyl-sn-glycerol (1,2-di-(9Z)-octadecenoyl, 18:1(9Z)/18:1(9Z)) + S-Adenosyl-L-methionine -> 5-Methylthioadenosine + diacylglycerolhomoserine (18:1(9Z)/18:1(9Z)) + H+  (cytosol)
   Genes: CRv4_Au5.s7.g13919.t1

253. betaine lipid synthase (trimethylase) (18:1(9Z)/18:1(9Z))
   3 S-Adenosyl-L-methionine + diacylglycerolhomoserine (18:1(9Z)/18:1(9Z)) -> 3 S-Adenosyl-L-homocysteine + diacylglyceryl-N,N,N-trimethylhomoserine (18:1(9Z)/18:1(9Z)) + 3 H+  (cytosol)
   Genes: CRv4_Au5.s7.g13919.t1

254. oleate desaturase (18:1(9Z)/18:2(9Z,12Z)) (DGTS)
   diacylglyceryl-N,N,N-trimethylhomoserine (18:1(9Z)/18:1(9Z)) + 2 Nicotinamide adenine dinucleotide - reduced + O2 -> diacylglyceryl-N,N,N-trimethylhomoserine (18:1(9Z)/18:2(9Z,12Z)) + 2 H2O + 2 Nicotinamide adenine dinucleotide  (cytosol)
   Genes: CRv4_Au5.s13.g4859.t1 or CRv4_Au5.s13.g4871.t1 or CRv4_Au5.s17.g7267.t1

255. delta5 desaturase (18:1(9Z)/18:3(5Z,9Z,12Z)) (DGTS)
   diacylglyceryl-N,N,N-trimethylhomoserine (18:1(9Z)/18:2(9Z,12Z)) + 2 Nicotinamide adenine dinucleotide - reduced + O2 -> diacylglyceryl-N,N,N-trimethylhomoserine (18:1(9Z)/18:3(5Z,9Z,12Z)) + 2 H2O + 2 Nicotinamide adenine dinucleotide  (cytosol)
   Genes: CRv4_Au5.s10.g712.t1 or CRv4_Au5.s13.g4871.t1 or CRv4_Au5.s17.g7267.t1

256. linoleate desaturase (18:1(9Z)/18:4(5Z,9Z,12Z,15Z)) (DGTS)
   diacylglyceryl-N,N,N-trimethylhomoserine (18:1(9Z)/18:3(5Z,9Z,12Z)) + 2 Nicotinamide adenine dinucleotide - reduced + O2 -> diacylglyceryl-N,N,N-trimethylhomoserine (18:1(9Z)/18:4(5Z,9Z,12Z,15Z)) + 2 H2O + 2 Nicotinamide adenine dinucleotide  (cytosol)
   Genes: CRv4_Au5.s1.g1717.t1 or CRv4_Au5.s1.g1718.t1 or CRv4_Au5.s1.g1719.t1 or CRv4_Au5.s13.g4871.t1 or CRv4_Au5.s17.g7267.t1

257. linoleate desaturase (18:2(9Z,12Z)/18:4(5Z,9Z,12Z,15Z))
   diacylglyceryl-N,N,N-trimethylhomoserine (18:1(9Z)/18:4(5Z,9Z,12Z,15Z)) + 2 Nicotinamide adenine dinucleotide - reduced + O2 -> diacylglyceryl-N,N,N-trimethylhomoserine (18:2(9Z,12Z)/18:4(5Z,9Z,12Z,15Z)) + 2 H2O + 2 Nicotinamide adenine dinucleotide  (cytosol)
   Genes: CRv4_Au5.s1.g1717.t1 or CRv4_Au5.s1.g1718.t1 or CRv4_Au5.s1.g1719.t1 or CRv4_Au5.s13.g4871.t1 or CRv4_Au5.s17.g7267.t1

258. linoleate desaturase (18:3(9Z,12Z,15Z)/18:4(5Z,9Z,12Z,15Z))
   diacylglyceryl-N,N,N-trimethylhomoserine (18:2(9Z,12Z)/18:4(5Z,9Z,12Z,15Z)) + 2 Nicotinamide adenine dinucleotide - reduced + O2 -> diacylglyceryl-N,N,N-trimethylhomoserine (18:3(9Z,12Z,15Z)/18:4(5Z,9Z,12Z,15Z)) + 2 H2O + 2 Nicotinamide adenine dinucleotide  (cytosol)
   Genes: CRv4_Au5.s1.g1717.t1 or CRv4_Au5.s1.g1718.t1 or CRv4_Au5.s1.g1719.t1 or CRv4_Au5.s13.g4871.t1 or CRv4_Au5.s17.g7267.t1

259. oleate desaturase (18:2(9Z,12Z)/18:3(5Z,9Z,12Z)) (DGTS)
   diacylglyceryl-N,N,N-trimethylhomoserine (18:1(9Z)/18:3(5Z,9Z,12Z)) + 2 Nicotinamide adenine dinucleotide - reduced + O2 -> diacylglyceryl-N,N,N-trimethylhomoserine (18:2(9Z,12Z)/18:3(5Z,9Z,12Z)) + 2 H2O + 2 Nicotinamide adenine dinucleotide  (cytosol)
   Genes: CRv4_Au5.s13.g4859.t1 or CRv4_Au5.s13.g4871.t1 or CRv4_Au5.s17.g7267.t1

260. oleate desaturase (18:2(9Z,12Z)/18:4(5Z,9Z,12Z,15Z))
   diacylglyceryl-N,N,N-trimethylhomoserine (18:2(9Z,12Z)/18:3(5Z,9Z,12Z)) + 2 Nicotinamide adenine dinucleotide - reduced + O2 -> diacylglyceryl-N,N,N-trimethylhomoserine (18:2(9Z,12Z)/18:4(5Z,9Z,12Z,15Z)) + 2 H2O + 2 Nicotinamide adenine dinucleotide  (cytosol)
   Genes: CRv4_Au5.s13.g4859.t1 or CRv4_Au5.s13.g4871.t1 or CRv4_Au5.s17.g7267.t1

261. linoleate desaturase (18:3(9Z,12Z,15Z)/18:3(5Z,9Z,12Z))
   diacylglyceryl-N,N,N-trimethylhomoserine (18:2(9Z,12Z)/18:3(5Z,9Z,12Z)) + 2 Nicotinamide adenine dinucleotide - reduced + O2 -> diacylglyceryl-N,N,N-trimethylhomoserine (18:3(9Z,12Z,15Z)/18:3(5Z,9Z,12Z)) + 2 H2O + 2 Nicotinamide adenine dinucleotide  (cytosol)
   Genes: CRv4_Au5.s1.g1717.t1 or CRv4_Au5.s1.g1718.t1 or CRv4_Au5.s1.g1719.t1 or CRv4_Au5.s13.g4871.t1 or CRv4_Au5.s17.g7267.t1

262. linoleate desaturase (18:3(9Z,12Z,15Z)/18:4(5Z,9Z,12Z,15Z))
   diacylglyceryl-N,N,N-trimethylhomoserine (18:3(9Z,12Z,15Z)/18:3(5Z,9Z,12Z)) + 2 Nicotinamide adenine dinucleotide - reduced + O2 -> diacylglyceryl-N,N,N-trimethylhomoserine (18:3(9Z,12Z,15Z)/18:4(5Z,9Z,12Z,15Z)) + 2 H2O + 2 Nicotinamide adenine dinucleotide  (cytosol)
   Genes: CRv4_Au5.s1.g1717.t1 or CRv4_Au5.s1.g1718.t1 or CRv4_Au5.s1.g1719.t1 or CRv4_Au5.s13.g4871.t1 or CRv4_Au5.s17.g7267.t1

263. oleate desaturase (18:2(9Z,12Z)/18:2(9Z,12Z))
   diacylglyceryl-N,N,N-trimethylhomoserine (18:1(9Z)/18:2(9Z,12Z)) + 2 Nicotinamide adenine dinucleotide - reduced + O2 -> diacylglyceryl-N,N,N-trimethylhomoserine (18:2(9Z,12Z)/18:2(9Z,12Z)) + 2 H2O + 2 Nicotinamide adenine dinucleotide  (cytosol)
   Genes: CRv4_Au5.s13.g4859.t1 or CRv4_Au5.s13.g4871.t1 or CRv4_Au5.s17.g7267.t1

264. delta5 desaturase (18:2(9Z,12Z)/18:3(5Z,9Z,12Z))
   diacylglyceryl-N,N,N-trimethylhomoserine (18:2(9Z,12Z)/18:2(9Z,12Z)) + 2 Nicotinamide adenine dinucleotide - reduced + O2 -> diacylglyceryl-N,N,N-trimethylhomoserine (18:2(9Z,12Z)/18:3(5Z,9Z,12Z)) + 2 H2O + 2 Nicotinamide adenine dinucleotide  (cytosol)
   Genes: CRv4_Au5.s10.g712.t1 or CRv4_Au5.s13.g4871.t1 or CRv4_Au5.s17.g7267.t1

265. oleate desaturase (18:2(9Z,12Z)/18:1(9Z))
   diacylglyceryl-N,N,N-trimethylhomoserine (18:1(9Z)/18:1(9Z)) + 2 Nicotinamide adenine dinucleotide - reduced + O2 -> diacylglyceryl-N,N,N-trimethylhomoserine (18:2(9Z,12Z)/18:1(9Z)) + 2 H2O + 2 Nicotinamide adenine dinucleotide  (cytosol)
   Genes: CRv4_Au5.s13.g4859.t1 or CRv4_Au5.s13.g4871.t1 or CRv4_Au5.s17.g7267.t1

266. oleate desaturase (18:2(9Z,12Z)/18:2(9Z,12Z))
   diacylglyceryl-N,N,N-trimethylhomoserine (18:2(9Z,12Z)/18:1(9Z)) + 2 Nicotinamide adenine dinucleotide - reduced + O2 -> diacylglyceryl-N,N,N-trimethylhomoserine (18:2(9Z,12Z)/18:2(9Z,12Z)) + 2 H2O + 2 Nicotinamide adenine dinucleotide  (cytosol)
   Genes: CRv4_Au5.s13.g4859.t1 or CRv4_Au5.s13.g4871.t1 or CRv4_Au5.s17.g7267.t1

267. linoleate desaturase (18:3(9Z,12Z,15Z)/18:1(9Z))
   diacylglyceryl-N,N,N-trimethylhomoserine (18:2(9Z,12Z)/18:1(9Z)) + 2 Nicotinamide adenine dinucleotide - reduced + O2 -> diacylglyceryl-N,N,N-trimethylhomoserine (18:3(9Z,12Z,15Z)/18:1(9Z)) + 2 H2O + 2 Nicotinamide adenine dinucleotide  (cytosol)
   Genes: CRv4_Au5.s1.g1717.t1 or CRv4_Au5.s1.g1718.t1 or CRv4_Au5.s1.g1719.t1 or CRv4_Au5.s13.g4871.t1 or CRv4_Au5.s17.g7267.t1

Subsystem: Glycerolipid metabolism